# Slc22a5
Organism: Mus musculus
Protein name: Organic cation/carnitine transporter 2

Ligands in cell-cell communication lists:
1. Choline: listed by MEBOCOST; metabolite transporter
2. Dopamine: listed by MEBOCOST; metabolite transporter
3. Histamine: listed by MEBOCOST; metabolite transporter
4. L-Carnitine: listed by MEBOCOST; metabolite transporter